Automatic matches of the figure's words to Homo sapiens gene names (unchecked): TNF, GPX4, BAX

Caption: Mechanisms of alveolar injury in sepsis and the potential cytoprotective effect of HMB. In sepsis, elevated TNF-α increases vascular permeability, leading to alveolar epithelial damage and pulmonary edema. TNF-α activates NF-κB p65 signaling, promoting proinflammatory cytokine production, which enhances ROS generation and triggers apoptosis via both mitochondrial (Bax/Bcl-2 imbalance, Cyt-C release, Cas-3 activation) and ER stress pathways (GRP78, CHOP, Cas-12). ROS can further amplify inflammation and ER stress. HMB mitigates oxidative stress and apoptosis by activating NRF2–GPX4 signaling and suppressing ROS production. CHOP: C/EBP homologous protein, GRP78: glucose-regulated protein 78, NRF2: Nuclear factor erythroid 2–related factor 2, Cas-12: Caspase 12, Cas-3: Caspase 3, BAX: BCL-2-associated X protein, GPX4: Glutathione peroxidase 4, BCL-2: B-cell leukemia/lymphoma 2 protein, TNF-α: Tumor necrosis factor alpha, NF-κB p65: Nuclear factor kappa B p65, ER: Endoplasmic reticulum, ROS: Reactive oxygen species, HMB: β-Hydroxy-β-methylbutyrate. Cyt-C: Cytochrome C
Paper: β-Hydroxy-β-methylbutyrate attenuates sepsis-associated lung injury by regulating NF-κB p65-mediated inflammation, ER stress and mitochondrial apoptosis in a rat model. Arif Timuroglu, et al. Naunyn Schmiedebergs Arch Pharmacol. 2026 Feb 19;399(8). PMC13269544, F1
Pathway figure: Alveolar injury in sepsis and the potential cytoprotective effect of HMB
